Cav1.2 voltage-gated calcium channel complex, CACNA2D1-CACNB1 variant
Organism: Homo sapiens
Complex Portal accession: CPX-8862
Also called: Calcium channel, L type, cardiac muscle complex; Cardiac muscle VGCC complex; Cardiac muscle dihydropyridin receptor complex
Assembly: Heterotetramer

Voltage‐gated calcium channel which reacts to membrane depolarization by opening to allow Ca2+ to move down an electrochemical gradient. The L-type, high voltage-activated Cav1.2 channel is responsible for excitation-contraction (E-C) coupling of cardiac and, to some extent, smooth muscle. It relays an excitatory depolarization in the T-tubular membrane to the calcium release channel in the sarcoplasmatic membrane. More specifically, rapid depolarization-induced conformational changes of the complex stimulates calcium efflux from the sarcoplasmatic reticulum through the Ryanodine 2 complex (CPX-3156) calcium release channel, which subsequently triggers the contractile apparatus until the calcium concentration is reduced again due to re-uptake into the sarcoplasmic reticulum by the Ca2+-ATPase, ATP2A1 (O14983).

Properties: Total molecular mass of 540 kDa. The complex is comprised of two distinct portions, a heart-shaped body and a 'finger' domain extending from a density at the tip ('nose') of the body domain. The transmembrane regions of the alpha1 subunits all share the canonical voltage-gated ion channel fold, consisting of four homologous repeats, each containing six transmembrane helices (S1-S6), are interwoven in a domain-swapped manner. The four sets of S5 and S6 segments enclose the central pore domain, which is responsible for the selective Ca2+ permeation. The S1-S4 segments in each repeat constitute the voltage sensing domains that undergo conformational shifts in response to membrane potential changes, transmitting the electric signals to pore gating. Beta subunits bind via their guanylate kinase domain to the alpha1 subunit, increasing folding of the channels and protecting the channels from endoplasmic reticulum‐associated proteasomal degradation. The alpha2delta subunit produces an additional increase in current density. Calmodulin binds to the Q motif of CACNA1C and acts as a Ca2+ sensor. Ca(2+)/CaM mediates a negative feedback regulation of the channel. CaBP1(Q9NZU7) antagonizes the action of calmodulin by binding to the same sites in the C-terminal domain of CACNA1C.

Gene Ontology: voltage-gated calcium channel activity (GO:0005245); L-type voltage-gated calcium channel complex (GO:1990454); calcium ion transmembrane transport (GO:0070588); positive regulation of muscle contraction (GO:0045933); calcium ion binding (GO:0005509)

Components:
CACNA2D1 processed chain (Voltage-dependent calcium channel subunit alpha-2/delta-1, UniProt P54289-PRO_0000005001), 1 copy
CACNA2D1 processed chain (Voltage-dependent calcium channel subunit alpha-2/delta-1, UniProt P54289-PRO_0000005002), 1 copy
CACNB1 (Voltage-dependent L-type calcium channel subunit beta-1, UniProt Q02641), 1 copy
CACNA1C (Voltage-dependent L-type calcium channel subunit alpha-1C, UniProt Q13936), 1 copy

Disease: Timothy syndrome is a multi-system disorder characterized by cardiac, hand, facial and neurodevelopmental features that include QT prolongation, webbed fingers and toes, flattened nasal bridge, low-set ears, small upper jaw, thin upper lip, and characteristic features of autism or autistic spectrum disorders. Less than 20 cases have been reported worldwide. Timothy syndrome is caused by mutations in the CACNA1C gene and is inherited as autosomal dominant trait [MONDO:0010979].
Rhea reactions: RHEA:29671
Evidence: biological system reconstruction evidence based on homology evidence used in manual assertion (ECO:0005610)
References: PMID 27481713, PMID 15111104, PMID 16382099, PMID 16299511, PMID 34072954